Possible Homo sapiens genes, matched automatically to the figure's text: AKT2, IRS1, IRS2, CS, LPA, TLR4, ATF6, CD36, LPL

Caption: Insulin activates the insulin receptor tyrosine kinase which subsequently tyrosine phosphorylates IRS1. Through a series of intermediary steps, this leads to activation of Akt2. Akt2 activation, via AS160 and Rab-GTPase (not shown), promotes the translocation of GLUT4 containing storage vesicles (GSV’s) to the plasma membrane permitting the entry of glucose into the cell and promotes glycogen synthesis. This central signaling pathway is connected to multiple other cellular pathways that are designated by numbers 1–3. 1) The green shaded areas represent mechanisms for lipid induced insulin resistance, notably diacylglycerol mediated activation of PKCθ and subsequent impairment of insulin signaling, as well as ceramide mediated increases in PP2A and increased sequestration of Akt2 by PKCζ. Impaired Akt2 activation limits translocation of GSV’s to the plasma membrane resulting in impaired glucose uptake. Impaired Akt2 activity also decreases insulin mediated glycogen synthesis. 2) The yellow areas depict several intracellular inflammatory pathways, notably the activation of IKK, which may impact ceramide synthesis and the activation of JNK1, which may impair insulin signaling via serine phosphorylation of IRS1. 3) The pink area depicts that activation of the UPR which under some instances (e.g. acute extreme exercise) may lead to activation of ATF6 and a PGC1α mediated adaptive response. The ER membranes also contain key lipogenic enzymes and give rise to lipid droplets. Proteins that regulate the release from these droplets (e.g. ATGL and PNPLA3) may modulate the concentration of key lipid intermediates in discrete cell compartments.
Paper: Integrating Mechanisms for Insulin Resistance: Common Threads and Missing Links. Varman T. Samuel, et al. Cell. ;148(5):852-871. PMC3294420, Figure 2
Pathway figure: Integrating Mechanisms for Insulin Resistance: Common Threads and Missing Links
